# Rap guanine nucleotide exchange factor 4
KEGG ortholog K04351
Symbol: RAPGEF4, EPAC2

Pathways:
- Rap1 signaling pathway (map04015)
- cAMP signaling pathway (map04024)
- Phospholipase D signaling pathway (map04072)
- Hormone signaling (map04081)
- Adrenergic signaling in cardiomyocytes (map04261)
- Leukocyte transendothelial migration (map04670)
- Insulin secretion (map04911)

Functional classification:
- KEGG Orthology (KO) > Brite Hierarchies > Protein families: genetic information processing > Membrane trafficking
- Membrane trafficking > Endoplasmic reticulum (ER) - Golgi transport > Forward pathways > Rab associated proteins

Genes in model organisms:
- Homo sapiens (human): RAPGEF4
- Mus musculus (house mouse): Rapgef4
- Drosophila melanogaster (fruit fly): Epac
- Caenorhabditis elegans (nematode): epac-1
- Rattus norvegicus (rat): Rapgef4
- Danio rerio (zebrafish): rapgef4a

References:
- Gloerich M and Bos JL. Epac: defining a new mechanism for cAMP action. Annu Rev Pharmacol Toxicol 50:355-75 (2010) doi:10.1146/annurev.pharmtox.010909.105714
- Kawasaki H et al. A family of cAMP-binding proteins that directly activate Rap1. Science 282:2275-9 (1998) PMID:9856955
